Reaction: NADP+ + 5,6,7,8-Tetrahydrofolate <-> H+ + NADPH + Dihydrofolate (SABIO-RK) (part 1 of 4)

Bos taurus: dihydrofolate reductase (EC 1.5.1.3), DHFR (P00376). Source: 13C and 15N nuclear magnetic resonance evidence of the ionization state of substrates bound to bovine dihydrofolate reductase (PMID 2322563).
  - Dihydrofolate + H+ + NADPH => NADP+ + 5,6,7,8-Tetrahydrofolate; pH 6; Km(Dihydrofolate) 1.93e-06 ± 1.9e-07 M, concentration(NADPH) 0.0001 M, kcat 8.9 ± 0.3 s^-1
Crithidia fasciculata: dihydrofolate reductase (EC 1.5.1.3), Q23695. Source: Presence and properties of dihydrofolate reductases within the genus Crithidia (PMID 4389070).
  - H+ + Dihydrofolate + NADPH => NADP+ + 5,6,7,8-Tetrahydrofolate; pH 7, 37 °C; Km(NADPH) 1e-05 M, Km(Dihydrofolate) 3e-06 to 4e-06 M
  - NADPH + H+ + Dihydrofolate => 5,6,7,8-Tetrahydrofolate + NADP+; inhibited by Methotrexate; concentration(NADPH) 8e-05 M, concentration(Dihydrofolate) 8e-05 M, IC50(Methotrexate) 8e-09 M
  - H+ + NADPH + Dihydrofolate => NADP+ + 5,6,7,8-Tetrahydrofolate; inhibited by Pyrimethamine; concentration(NADPH) 8e-05 M, concentration(Dihydrofolate) 8e-05 M, IC50(Pyrimethamine) 3e-06 M
  - H+ + NADPH + Dihydrofolate => 5,6,7,8-Tetrahydrofolate + NADP+; inhibited by Trimethoprim; concentration(NADPH) 8e-05 M, IC50(Trimethoprim) 2e-05 M, concentration(Dihydrofolate) 8e-05 M
  - H+ + NADPH + Dihydrofolate => NADP+ + 5,6,7,8-Tetrahydrofolate; inhibited by 2,4-Diamino-6-butylpyrido[2,3-d]pyrimidine; IC50(2,4-Diamino-6-butylpyrido[2,3-d]pyrimidine) 1.1e-06 M, concentration(Dihydrofolate) 8e-05 M, concentration(NADPH) 8e-05 M
  - NADPH + H+ + Dihydrofolate => 5,6,7,8-Tetrahydrofolate + NADP+; inhibited by 2,4-Diamino-1-(4'-butylphenyl)-1,6-dihydro-6,6-dimethyl-1,3,5-triazine; concentration(NADPH) 8e-05 M, IC50(2,4-Diamino-1-(4'-butylphenyl)-1,6-dihydro-6,6-dimethyl-1,3,5-triazine) 4e-05 M, concentration(Dihydrofolate) 8e-05 M
Crithidia oncopelti: dihydrofolate reductase (EC 1.5.1.3), T1YUK5. Source: Presence and properties of dihydrofolate reductases within the genus Crithidia (PMID 4389070).
  - H+ + NADPH + Dihydrofolate => 5,6,7,8-Tetrahydrofolate + NADP+; pH 7, 37 °C; Km(Dihydrofolate) 3e-06 to 4e-06 M, Km(NADPH) 1e-05 M
  - Dihydrofolate + H+ + NADPH => 5,6,7,8-Tetrahydrofolate + NADP+; inhibited by Methotrexate; IC50(Methotrexate) 6e-09 M, concentration(Dihydrofolate) 8e-05 M, concentration(NADPH) 8e-05 M
  - H+ + NADPH + Dihydrofolate => 5,6,7,8-Tetrahydrofolate + NADP+; inhibited by Pyrimethamine; concentration(Dihydrofolate) 8e-05 M, IC50(Pyrimethamine) 5e-06 M, concentration(NADPH) 8e-05 M
  - Dihydrofolate + NADPH + H+ => 5,6,7,8-Tetrahydrofolate + NADP+; inhibited by Trimethoprim; IC50(Trimethoprim) 0.00025 M, concentration(Dihydrofolate) 8e-05 M, concentration(NADPH) 8e-05 M
  - Dihydrofolate + NADPH + H+ => NADP+ + 5,6,7,8-Tetrahydrofolate; inhibited by 2,4-Diamino-6-butylpyrido[2,3-d]pyrimidine; IC50(2,4-Diamino-6-butylpyrido[2,3-d]pyrimidine) 1e-06 M, concentration(NADPH) 8e-05 M, concentration(Dihydrofolate) 8e-05 M
  - Dihydrofolate + H+ + NADPH => NADP+ + 5,6,7,8-Tetrahydrofolate; inhibited by 2,4-Diamino-1-(4'-butylphenyl)-1,6-dihydro-6,6-dimethyl-1,3,5-triazine; IC50(2,4-Diamino-1-(4'-butylphenyl)-1,6-dihydro-6,6-dimethyl-1,3,5-triazine) 6.6e-05 M, concentration(Dihydrofolate) 8e-05 M, concentration(NADPH) 8e-05 M
Enterococcus faecalis: dihydrofolate reductase (EC 1.5.1.3).
  - NADPH + H+ + Dihydrofolate => NADP+ + 5,6,7,8-Tetrahydrofolate; rate law Michaelis-Menten; pH 6.3, 25 °C; Km(Dihydrofolate) 4e-06 M, concentration(NADPH) 6.7e-05 M, concentration(Dihydrofolate) 0 to 6.7e-05 M
  - H+ + Dihydrofolate + NADPH => NADP+ + 5,6,7,8-Tetrahydrofolate; rate law Michaelis-Menten; pH 6.3, 25 °C; concentration(NADPH) 0 to 6.7e-05 M, Km(NADPH) 4.6e-05 M, concentration(Dihydrofolate) 6.7e-05 M
  - H+ + NADPH + Dihydrofolate => NADP+ + 5,6,7,8-Tetrahydrofolate; inhibited by Aminopterin; rate law Noncompetitive inhibition; pH 6.3, 25 °C; concentration(Aminopterin) 2.65e-09 to 5e-09 M, Ki(Aminopterin) 2.4e-09 ± 4.5e-10 M
Enterococcus faecalis: dihydrofolate reductase (EC 1.5.1.3). Source: Differentiating properties of the dihydrofolate reductases of amethopterin-resistant Streptococcus faecalis/Ak and the sensitive parent strain (PMID 4379861).
  - H+ + NADPH + Dihydrofolate => 5,6,7,8-Tetrahydrofolate + NADP+; rate law Michaelis-Menten; pH 6.5, 30 °C; concentration(Dihydrofolate) 3.3e-06 to 3.3e-05 M, Km(Dihydrofolate) 1.2e-05 M
  - H+ + NADPH + Dihydrofolate => 5,6,7,8-Tetrahydrofolate + NADP+; rate law Michaelis-Menten; pH 6.5, 30 °C; Km(NADPH) 2.2e-05 M, concentration(NADPH) 6.6e-06 to 3.3e-05 M
  - H+ + NADPH + Dihydrofolate => NADP+ + 5,6,7,8-Tetrahydrofolate; rate law Michaelis-Menten; pH 6.5, 30 °C; concentration(NADPH) 6.6e-06 to 3.3e-05 M, Km(NADPH) 2.2e-05 M
  - H+ + Dihydrofolate + NADPH => NADP+ + 5,6,7,8-Tetrahydrofolate; rate law Michaelis-Menten; pH 6.5, 30 °C; Km(Dihydrofolate) 1.4e-05 M, concentration(Dihydrofolate) 3.3e-06 to 3.3e-05 M
Enterococcus faecium: dihydrofolate reductase (EC 1.5.1.3), folA (P00380). Source: Atypical transient state kinetics of recombinant human dihydrofolate reductase produced by hysteretic behavior. Comparison with dihydrofolate reductases from other sources (PMID 2492521).
  - NADPH + H+ + Dihydrofolate => NADP+ + 5,6,7,8-Tetrahydrofolate; pH 7.3, 20 °C; concentration(unknown compound) 1.5e-07 M, kcat 3.3 s^-1, concentration(Dihydrofolate) 5e-05 M, concentration(NADPH) 5e-05 M
Escherichia coli: dihydrofolate reductase (EC 1.5.1.3).
  - Dihydrofolate + NADPH + H+ => 5,6,7,8-Tetrahydrofolate + NADP+; pH 7, 30 °C; kcat 1.3 ± 0.1 s^-1, Km(NADPH) 3e-06 ± 6e-08 M, kcat/Km(NADPH) 4.3e+05 ± 3e+04 M^-1 s^-1
Escherichia coli: dihydrofolate reductase (EC 1.5.1.3). Source: Role of Lys-32 residues in R67 dihydrofolate reductase probed by asymmetric mutations (PMID 15333636).
  - H+ + NADPH + Dihydrofolate => 5,6,7,8-Tetrahydrofolate + NADP+; pH 7, 30 °C; kcat/Km(Dihydrofolate) 2.2e+05 ± 1e+04 M^-1 s^-1, kcat 1.3 ± 0.1 s^-1, Km(Dihydrofolate) 5.8e-06 ± 2e-08 M
  - Dihydrofolate + NADPH + H+ => 5,6,7,8-Tetrahydrofolate + NADP+; kcat/Km(Dihydrofolate) 9000 M^-1 s^-1
Escherichia coli: dihydrofolate reductase (EC 1.5.1.3). Source: Atypical transient state kinetics of recombinant human dihydrofolate reductase produced by hysteretic behavior. Comparison with dihydrofolate reductases from other sources (PMID 2492521).
  - Dihydrofolate + H+ + NADPH => 5,6,7,8-Tetrahydrofolate + NADP+; rate law Product inhibition; pH 7.65, 20 °C; concentration(Dihydrofolate) 0.0001 M, concentration(NADPH) 0.0001 M, concentration(unknown compound) 1.5e-05 M, kcat 4.5 s^-1
Escherichia coli: dihydrofolate reductase (EC 1.5.1.3). Source: Importance of a hydrophobic residue in binding and catalysis by dihydrofolate reductase (PMID 3463995).
  - NADPH + Dihydrofolate + H+ => NADP+ + 5,6,7,8-Tetrahydrofolate; pH 5.5, 25 °C; concentration(NADPH) 0.0001 M, kcat 12 s^-1, Km(Dihydrofolate) 5e-07 M
  - NADPH + Dihydrofolate + H+ => NADP+ + 5,6,7,8-Tetrahydrofolate; kcat 14 s^-1, Km(Dihydrofolate) 0.00014 M, concentration(NADPH) 0.0001 M
Escherichia coli: dihydrofolate reductase (EC 1.5.1.3). Source: Redesigning the quaternary structure of R67 dihydrofolate reductase. Creation of an active monomer from a tetrameric protein by quadruplication of the gene (PMID 8910413).
  - H+ + NADPH + Dihydrofolate => 5,6,7,8-Tetrahydrofolate + NADP+; Km(Dihydrofolate) 8e-06 ± 3e-07 M, kcat 0.75 ± 0.01 s^-1
Escherichia coli: dihydrofolate reductase (EC 1.5.1.3), P00383. Source: Role of S65, Q67, I68, and Y69 residues in homotetrameric R67 dihydrofolate reductase (PMID 11560482).
  - NADPH + H+ + Dihydrofolate => 5,6,7,8-Tetrahydrofolate + NADP+; Km(NADPH) 2.9e-06 ± 5.7e-07 M, Km(Dihydrofolate) 4e-06 ± 5.1e-07 M, kcat 1.1 ± 0.1 s^-1
  - Dihydrofolate + NADPH + H+ => NADP+ + 5,6,7,8-Tetrahydrofolate; kcat 0.1 ± 0.016 s^-1, Km(NADPH) 2.6e-05 ± 4e-06 M, Km(Dihydrofolate) 5.5e-05 ± 1e-05 M
  - H+ + NADPH + Dihydrofolate => NADP+ + 5,6,7,8-Tetrahydrofolate; Km(Dihydrofolate) 2.4e-05 ± 3e-06 M, Km(NADPH) 2.6e-05 ± 4e-06 M, kcat 0.32 ± 0.06 s^-1
  - NADPH + Dihydrofolate + H+ => 5,6,7,8-Tetrahydrofolate + NADP+; Km(Dihydrofolate) 2.5e-05 ± 3e-06 M, Km(NADPH) 2.1e-05 ± 3e-06 M, kcat 0.17 ± 0.03 s^-1
  - H+ + Dihydrofolate + NADPH => NADP+ + 5,6,7,8-Tetrahydrofolate; Km(NADPH) 6.6e-05 ± 2.6e-06 M, kcat 2.5 ± 0.04 s^-1, Km(Dihydrofolate) 4.4e-05 ± 2.1e-06 M
  - Dihydrofolate + H+ + NADPH => 5,6,7,8-Tetrahydrofolate + NADP+; Km(NADPH) 0.000176 ± 6e-06 M, Km(Dihydrofolate) 4.6e-05 ± 4.5e-06 M, kcat 0.014 ± 0.002 s^-1
Escherichia coli: dihydrofolate reductase (EC 1.5.1.3), P00383. Source: Breaking symmetry: mutations engineered into R67 dihydrofolate reductase, a D2 symmetric homotetramer possessing a single active site pore (PMID 12501195).
  - H+ + Dihydrofolate + NADPH => 5,6,7,8-Tetrahydrofolate + NADP+; concentration(Enzyme) 9e-05 to 0.0001 M, kcat 0.81 ± 0.02 s^-1, Km(Dihydrofolate) 6.7e-06 ± 4e-07 M
  - NADPH + H+ + Dihydrofolate => 5,6,7,8-Tetrahydrofolate + NADP+; kcat 0.81 ± 0.02 s^-1, concentration(Enzyme) 9e-05 to 0.0001 M, Km(NADPH) 4.4e-06 ± 4e-07 M
  - H+ + NADPH + Dihydrofolate => 5,6,7,8-Tetrahydrofolate + NADP+; kcat 0.23 ± 0.01 s^-1, Km(Dihydrofolate) 3.6e-06 ± 2e-07 M, concentration(Enzyme) 9e-05 to 0.0001 M
  - Dihydrofolate + NADPH + H+ => 5,6,7,8-Tetrahydrofolate + NADP+; kcat 0.23 ± 0.01 s^-1, Km(NADPH) 1.3e-06 ± 1e-07 M, concentration(Enzyme) 9e-05 to 0.0001 M
  - H+ + NADPH + Dihydrofolate => NADP+ + 5,6,7,8-Tetrahydrofolate; kcat 0.025 ± 0.001 s^-1, concentration(Enzyme) 9e-05 to 0.0001 M, Km(NADPH) 1.4e-08 ± 2e-09 M, Km(Dihydrofolate) 1.4e-07 ± 1e-08 M
  - Dihydrofolate + H+ + NADPH => 5,6,7,8-Tetrahydrofolate + NADP+; Km(NADPH) 2.6e-08 ± 4e-09 M, kcat 0.1 ± 0.01 s^-1, Km(Dihydrofolate) 1.3e-07 ± 2e-08 M, concentration(Enzyme) 9e-05 to 0.0001 M
  - NADPH + H+ + Dihydrofolate => 5,6,7,8-Tetrahydrofolate + NADP+; Kd(Dihydrofolate) 2.1e-07 ± 1e-07 M, kcat 0.09 ± 0.01 s^-1, Km(Dihydrofolate) 7.5e-06 ± 2.3e-06 M, Km(NADPH) 4.5e-07 ± 6e-08 M, Kd(Dihydrofolate) 6.4e-07 ± 1e-07 M, Kd(NADP+) 4.23e-06 ± 3e-07 M, concentration(Enzyme) 9e-05 to 0.0001 M, Kd(NADPH) 3.5e-06 ± 7e-08 M, Kd(NADPH) 2.1e-07 ± 1e-08 M
  - Dihydrofolate + H+ + NADPH => NADP+ + 5,6,7,8-Tetrahydrofolate; concentration(Enzyme) 9e-05 to 0.0001 M, kcat 0.15 ± 0.01 s^-1, Kd(Dihydrofolate) 9.3e-07 ± 3e-08 M, Kd(NADP+) 1.12e-05 ± 1e-06 M, Kd(Dihydrofolate) 0.00032 ± 1.6e-05 M, Km(Dihydrofolate) 2.6e-06 ± 5e-07 M, Kd(NADPH) 1.77e-05 ± 8e-07 M, Kd(NADPH) 1.61e-05 ± 5e-07 M, Km(NADPH) 9.5e-07 ± 1.4e-07 M
  - H+ + Dihydrofolate + NADPH => 5,6,7,8-Tetrahydrofolate + NADP+; Kd(NADPH) 5.11e-05 ± 3.2e-06 M, Kd(NADP+) 1.53e-05 ± 1.4e-06 M, Kd(Dihydrofolate) 2e-05 ± 6e-07 M, concentration(Enzyme) 9e-05 to 0.0001 M, Km(NADPH) 1.8e-06 ± 1e-07 M, kcat 0.23 ± 0.01 s^-1, Kd(Dihydrofolate) 1.5e-06 ± 5e-08 M, Kd(NADPH) 8.7e-06 ± 5e-07 M, Km(Dihydrofolate) 1.1e-05 ± 6e-07 M
  - Dihydrofolate + NADPH + H+ => 5,6,7,8-Tetrahydrofolate + NADP+; Kd(NADPH) 2.7e-06 ± 1e-07 M, concentration(Enzyme) 9e-05 to 0.0001 M, Kd(NADPH) 1.5e-05 ± 4e-07 M, Kd(NADP+) 1.31e-05 ± 1e-06 M, Kd(Dihydrofolate) 9.7e-07 ± 4e-08 M, Km(NADPH) 2.8e-07 ± 2e-08 M, Km(Dihydrofolate) 3.6e-06 ± 3e-07 M, Kd(Dihydrofolate) 1.1e-06 ± 2e-08 M, kcat 0.21 ± 0.01 s^-1
  - NADPH + H+ + Dihydrofolate => 5,6,7,8-Tetrahydrofolate + NADP+; Kd(NADPH) 3.71e-05 ± 3e-06 M, Kd(NADP+) 3.13e-05 ± 1.3e-06 M, Kd(Dihydrofolate) 2e-06 ± 2e-08 M, Kd(Dihydrofolate) 4.6e-05 ± 7e-07 M, concentration(Enzyme) 9e-05 to 0.0001 M, Kd(NADPH) 4e-06 ± 3e-07 M
  - Dihydrofolate + H+ + NADPH => 5,6,7,8-Tetrahydrofolate + NADP+; Kd(Dihydrofolate) 8.8e-07 ± 6e-08 M, Kd(NADPH) 5.35e-05 ± 6.5e-06 M, Kd(NADP+) 1.93e-05 ± 1.9e-06 M, Kd(Dihydrofolate) 2e-06 ± 5e-08 M, Kd(NADPH) 3.6e-06 ± 8e-07 M, concentration(Enzyme) 9e-05 to 0.0001 M
Escherichia coli: dihydrofolate reductase (EC 1.5.1.3), P00383. Source: Catch 222,the effects of symmetry on ligand binding and catalysis in R67 dihydrofolate reductase as determined by mutations at Tyr-69 (PMID 15333637).
  - Dihydrofolate + NADPH + H+ => NADP+ + 5,6,7,8-Tetrahydrofolate; Km(Dihydrofolate) 2e-05 ± 9e-07 M, Km(NADPH) 1.4e-05 ± 8e-07 M, kcat 0.96 ± 0.01 s^-1
Escherichia coli: dihydrofolate reductase (EC 1.5.1.3), P00383. Source: Construction of a synthetic gene for an R-plasmid-encoded dihydrofolate reductase and studies on the role of the N-terminus in the protein (PMID 1932013).
  - H+ + NADPH + Dihydrofolate => NADP+ + 5,6,7,8-Tetrahydrofolate; pH 7, 30 °C; concentration(NADPH) 4.2e-06 to 3.1e-05 M, Km(NADPH) 3e-06 ± 6e-08 M, kcat 1.3 ± 0.073 s^-1, concentration(Dihydrofolate) 4.3e-06 to 2.3e-05 M, Km(Dihydrofolate) 5.8e-06 ± 1.5e-08 M
  - H+ + NADPH + Dihydrofolate => NADP+ + 5,6,7,8-Tetrahydrofolate; pH 7, 30 °C; Km(Dihydrofolate) 7.2e-06 ± 1.5e-07 M, kcat 1.5 ± 0.12 s^-1, concentration(Dihydrofolate) 4.3e-06 to 2.3e-05 M, Km(NADPH) 2.7e-06 ± 3e-08 M, concentration(NADPH) 4.2e-06 to 3.1e-05 M
  - Dihydrofolate + H+ + NADPH => 5,6,7,8-Tetrahydrofolate + NADP+; Km(NADPH) 2.6e-06 ± 8e-08 M, kcat 1.1 ± 0.075 s^-1, concentration(NADPH) 4.2e-06 to 3.1e-05 M, concentration(7,8-Dihydrofolate) 4.3e-06 to 2.3e-05 M, Km(7,8-Dihydrofolate) 5e-06 ± 4e-09 M
Escherichia coli: dihydrofolate reductase (EC 1.5.1.3), P00383. Source: Artificial duplication of the R67 dihydrofolate reductase gene to create protein asymmetry. Effects on protein activity and folding (PMID 8226776).
  - 5,6,7,8-Tetrahydrofolate + NADP+ => Dihydrofolate + H+ + NADPH; recombinant; pH 7, 30 °C; Km(NADPH) 3e-06 ± 1e-07 M, Km(Dihydrofolate) 5.8e-06 ± 2e-08 M, kcat 1.3 ± 0.1 s^-1
Escherichia coli: dihydrofolate reductase (EC 1.5.1.3), folA (P0ABQ4). Source: Probing the interactions between the folding elements early in the folding of Escherichia coli dihydrofolate reductase by systematic sequence perturbation analysis (PMID 15740745).
  - H+ + NADPH + Dihydrofolate => NADP+ + 5,6,7,8-Tetrahydrofolate; recombinant; pH 7, 15 °C; kcat 6.18 s^-1, concentration(Dihydrofolate) 0 to 5e-05 M, concentration(NADPH) 0.0001 M, Km(Dihydrofolate) 8.9e-07 M
  - H+ + Dihydrofolate + NADPH => 5,6,7,8-Tetrahydrofolate + NADP+; concentration(NADPH) 0.0001 M, Km(Dihydrofolate) 2.14e-06 M, kcat 14.5 s^-1, concentration(Dihydrofolate) 0 to 5e-05 M
  - NADPH + H+ + Dihydrofolate => 5,6,7,8-Tetrahydrofolate + NADP+; Km(Dihydrofolate) 1.35e-06 M, kcat 11.58 s^-1, concentration(Dihydrofolate) 0 to 5e-05 M, concentration(NADPH) 0.0001 M
  - NADPH + H+ + Dihydrofolate => NADP+ + 5,6,7,8-Tetrahydrofolate; concentration(Dihydrofolate) 0 to 5e-05 M, Km(Dihydrofolate) 1.94e-06 M, kcat 13.12 s^-1, concentration(NADPH) 0.0001 M
  - NADPH + Dihydrofolate + H+ => 5,6,7,8-Tetrahydrofolate + NADP+; kcat 11.9 s^-1, Km(Dihydrofolate) 2.11e-06 M, concentration(NADPH) 0.0001 M, concentration(Dihydrofolate) 0 to 5e-05 M
  - NADPH + Dihydrofolate + H+ => 5,6,7,8-Tetrahydrofolate + NADP+; kcat 13.98 s^-1, Km(Dihydrofolate) 2.48e-06 M, concentration(Dihydrofolate) 0 to 5e-05 M, concentration(NADPH) 0.0001 M
  - Dihydrofolate + NADPH + H+ => NADP+ + 5,6,7,8-Tetrahydrofolate; Km(Dihydrofolate) 2.7e-06 M, concentration(Dihydrofolate) 0 to 5e-05 M, kcat 14.08 s^-1, concentration(NADPH) 0.0001 M
  - H+ + Dihydrofolate + NADPH => NADP+ + 5,6,7,8-Tetrahydrofolate; concentration(Dihydrofolate) 0 to 5e-05 M, kcat 15 s^-1, concentration(NADPH) 0.0001 M, Km(Dihydrofolate) 2.09e-06 M
  - H+ + Dihydrofolate + NADPH => 5,6,7,8-Tetrahydrofolate + NADP+; concentration(NADPH) 0.0001 M, concentration(Dihydrofolate) 0 to 5e-05 M, Km(Dihydrofolate) 2.55e-06 M, kcat 13.47 s^-1
  - Dihydrofolate + H+ + NADPH => NADP+ + 5,6,7,8-Tetrahydrofolate; kcat 9.57 s^-1, concentration(NADPH) 0.0001 M, concentration(Dihydrofolate) 0 to 5e-05 M, Km(Dihydrofolate) 1.77e-06 M
  - NADPH + H+ + Dihydrofolate => 5,6,7,8-Tetrahydrofolate + NADP+; Km(Dihydrofolate) 4.46e-06 M, concentration(Dihydrofolate) 0 to 5e-05 M, concentration(NADPH) 0.0001 M, kcat 13.53 s^-1
  - NADPH + Dihydrofolate + H+ => 5,6,7,8-Tetrahydrofolate + NADP+; concentration(NADPH) 0.0001 M, concentration(Dihydrofolate) 0 to 5e-05 M, kcat 9.53 s^-1, Km(Dihydrofolate) 7.55e-06 M
  - Dihydrofolate + NADPH + H+ => NADP+ + 5,6,7,8-Tetrahydrofolate; concentration(NADPH) 0.0001 M, kcat 3.8 s^-1, Km(Dihydrofolate) 1.8e-06 M, concentration(Dihydrofolate) 0 to 5e-05 M
  - Dihydrofolate + H+ + NADPH => NADP+ + 5,6,7,8-Tetrahydrofolate; concentration(Dihydrofolate) 0 to 5e-05 M, kcat 4.83 s^-1, Km(Dihydrofolate) 1.75e-06 M, concentration(NADPH) 0.0001 M
  - NADPH + Dihydrofolate + H+ => NADP+ + 5,6,7,8-Tetrahydrofolate; Km(Dihydrofolate) 2.23e-06 M, concentration(Dihydrofolate) 0 to 5e-05 M, concentration(NADPH) 0.0001 M, kcat 3.7 s^-1
  - Dihydrofolate + NADPH + H+ => NADP+ + 5,6,7,8-Tetrahydrofolate; concentration(Dihydrofolate) 0 to 5e-05 M, Km(Dihydrofolate) 2.08e-06 M, kcat 3.42 s^-1, concentration(NADPH) 0.0001 M
  - Dihydrofolate + NADPH + H+ => NADP+ + 5,6,7,8-Tetrahydrofolate; concentration(NADPH) 0.0001 M, kcat 7.82 s^-1, Km(Dihydrofolate) 1.63e-06 M, concentration(Dihydrofolate) 0 to 5e-05 M
  - NADPH + H+ + Dihydrofolate => NADP+ + 5,6,7,8-Tetrahydrofolate; concentration(Dihydrofolate) 0 to 5e-05 M, Km(Dihydrofolate) 2.21e-06 M, concentration(NADPH) 0.0001 M, kcat 5.5 s^-1
  - NADPH + H+ + Dihydrofolate => NADP+ + 5,6,7,8-Tetrahydrofolate; Km(Dihydrofolate) 1.08e-06 M, concentration(NADPH) 0.0001 M, concentration(Dihydrofolate) 0 to 5e-05 M, kcat 4.97 s^-1
  - NADPH + Dihydrofolate + H+ => NADP+ + 5,6,7,8-Tetrahydrofolate; concentration(NADPH) 0.0001 M, Km(Dihydrofolate) 3.45e-06 M, kcat 5.57 s^-1, concentration(Dihydrofolate) 0 to 5e-05 M
  - Dihydrofolate + NADPH + H+ => NADP+ + 5,6,7,8-Tetrahydrofolate; concentration(NADPH) 0.0001 M, concentration(Dihydrofolate) 0 to 5e-05 M, kcat 3.92 s^-1, Km(Dihydrofolate) 1.85e-06 M
  - H+ + Dihydrofolate + NADPH => 5,6,7,8-Tetrahydrofolate + NADP+; Km(Dihydrofolate) 1.1e-06 M, concentration(Dihydrofolate) 0 to 5e-05 M, kcat 1.45 s^-1, concentration(NADPH) 0.0001 M
  - Dihydrofolate + H+ + NADPH => 5,6,7,8-Tetrahydrofolate + NADP+; concentration(Dihydrofolate) 0 to 5e-05 M, kcat 4.18 s^-1, Km(Dihydrofolate) 3.09e-06 M, concentration(NADPH) 0.0001 M
  - NADPH + Dihydrofolate + H+ => 5,6,7,8-Tetrahydrofolate + NADP+; kcat 4.3 s^-1, concentration(Dihydrofolate) 0 to 5e-05 M, Km(Dihydrofolate) 1.36e-05 M, concentration(NADPH) 0.0001 M
  - Dihydrofolate + NADPH + H+ => NADP+ + 5,6,7,8-Tetrahydrofolate; concentration(Dihydrofolate) 0 to 5e-05 M, kcat 3.45 s^-1, concentration(NADPH) 0.0001 M, Km(Dihydrofolate) 1.82e-06 M
  - NADPH + Dihydrofolate + H+ => NADP+ + 5,6,7,8-Tetrahydrofolate; kcat 3.65 s^-1, concentration(NADPH) 0.0001 M, Km(Dihydrofolate) 2.24e-06 M, concentration(Dihydrofolate) 0 to 5e-05 M
  - H+ + NADPH + Dihydrofolate => 5,6,7,8-Tetrahydrofolate + NADP+; Km(Dihydrofolate) 2.43e-06 M, concentration(NADPH) 0.0001 M, kcat 5.68 s^-1, concentration(Dihydrofolate) 0 to 5e-05 M
  - Dihydrofolate + H+ + NADPH => NADP+ + 5,6,7,8-Tetrahydrofolate; concentration(Dihydrofolate) 0 to 5e-05 M, concentration(NADPH) 0.0001 M, kcat 4.93 s^-1, Km(Dihydrofolate) 2.02e-06 M
  - NADPH + Dihydrofolate + H+ => 5,6,7,8-Tetrahydrofolate + NADP+; Km(Dihydrofolate) 2.62e-06 M, concentration(NADPH) 0.0001 M, kcat 4.77 s^-1, concentration(Dihydrofolate) 0 to 5e-05 M
  - NADPH + H+ + Dihydrofolate => 5,6,7,8-Tetrahydrofolate + NADP+; Km(Dihydrofolate) 4.91e-06 M, concentration(Dihydrofolate) 0 to 5e-05 M, concentration(NADPH) 0.0001 M, kcat 10.3 s^-1
  - Dihydrofolate + NADPH + H+ => NADP+ + 5,6,7,8-Tetrahydrofolate; Km(Dihydrofolate) 1.82e-06 M, concentration(Dihydrofolate) 0 to 5e-05 M, kcat 6.73 s^-1, concentration(NADPH) 0.0001 M
  - H+ + NADPH + Dihydrofolate => 5,6,7,8-Tetrahydrofolate + NADP+; kcat 5.02 s^-1, concentration(Dihydrofolate) 0 to 5e-05 M, Km(Dihydrofolate) 9.42e-06 M, concentration(NADPH) 0.0001 M
  - Dihydrofolate + H+ + NADPH => NADP+ + 5,6,7,8-Tetrahydrofolate; concentration(Dihydrofolate) 0 to 5e-05 M, Km(Dihydrofolate) 5e-07 M, kcat 4.8 s^-1, concentration(NADPH) 0.0001 M
  - H+ + Dihydrofolate + NADPH => 5,6,7,8-Tetrahydrofolate + NADP+; concentration(Dihydrofolate) 0 to 5e-05 M, Km(Dihydrofolate) 1.09e-06 M, kcat 6.67 s^-1, concentration(NADPH) 0.0001 M
  - NADPH + Dihydrofolate + H+ => NADP+ + 5,6,7,8-Tetrahydrofolate; concentration(NADPH) 0.0001 M, kcat 6.88 s^-1, Km(Dihydrofolate) 4.1e-07 M, concentration(Dihydrofolate) 0 to 5e-05 M
  - H+ + NADPH + Dihydrofolate => 5,6,7,8-Tetrahydrofolate + NADP+; concentration(NADPH) 0.0001 M, concentration(Dihydrofolate) 0 to 5e-05 M, kcat 7.82 s^-1, Km(Dihydrofolate) 8.3e-07 M
  - H+ + Dihydrofolate + NADPH => 5,6,7,8-Tetrahydrofolate + NADP+; Km(Dihydrofolate) 7.1e-07 M, concentration(NADPH) 0.0001 M, concentration(Dihydrofolate) 0 to 5e-05 M, kcat 5.72 s^-1
  - Dihydrofolate + NADPH + H+ => NADP+ + 5,6,7,8-Tetrahydrofolate; concentration(Dihydrofolate) 0 to 5e-05 M, concentration(NADPH) 0.0001 M, kcat 4.55 s^-1, Km(Dihydrofolate) 1.6e-06 M
  - Dihydrofolate + NADPH + H+ => NADP+ + 5,6,7,8-Tetrahydrofolate; concentration(Dihydrofolate) 0 to 5e-05 M, kcat 8.22 s^-1, Km(Dihydrofolate) 3.23e-06 M, concentration(NADPH) 0.0001 M
  - Dihydrofolate + NADPH + H+ => NADP+ + 5,6,7,8-Tetrahydrofolate; kcat 5.85 s^-1, Km(Dihydrofolate) 6.6e-07 M, concentration(NADPH) 0.0001 M, concentration(Dihydrofolate) 0 to 5e-05 M
  - H+ + Dihydrofolate + NADPH => NADP+ + 5,6,7,8-Tetrahydrofolate; concentration(NADPH) 0.0001 M, Km(Dihydrofolate) 1.44e-06 M, concentration(Dihydrofolate) 0 to 5e-05 M, kcat 5.2 s^-1
  - Dihydrofolate + NADPH + H+ => NADP+ + 5,6,7,8-Tetrahydrofolate; concentration(NADPH) 0.0001 M, concentration(Dihydrofolate) 0 to 5e-05 M, Km(Dihydrofolate) 2.2e-06 M, kcat 7.55 s^-1
  - Dihydrofolate + NADPH + H+ => 5,6,7,8-Tetrahydrofolate + NADP+; concentration(Dihydrofolate) 0 to 5e-05 M, concentration(NADPH) 0.0001 M, Km(Dihydrofolate) 1.76e-06 M, kcat 5.8 s^-1
  - NADPH + Dihydrofolate + H+ => NADP+ + 5,6,7,8-Tetrahydrofolate; Km(Dihydrofolate) 7.5e-07 M, concentration(NADPH) 0.0001 M, concentration(Dihydrofolate) 0 to 5e-05 M, kcat 4.67 s^-1
  - NADPH + H+ + Dihydrofolate => 5,6,7,8-Tetrahydrofolate + NADP+; concentration(NADPH) 0.0001 M, Km(Dihydrofolate) 1.69e-06 M, concentration(Dihydrofolate) 0 to 5e-05 M, kcat 4.98 s^-1
  - Dihydrofolate + H+ + NADPH => 5,6,7,8-Tetrahydrofolate + NADP+; concentration(NADPH) 0.0001 M, Km(Dihydrofolate) 1.56e-06 M, kcat 7.38 s^-1, concentration(Dihydrofolate) 0 to 5e-05 M
  - NADPH + Dihydrofolate + H+ => NADP+ + 5,6,7,8-Tetrahydrofolate; concentration(Dihydrofolate) 0 to 5e-05 M, concentration(NADPH) 0.0001 M, Km(Dihydrofolate) 2.39e-06 M, kcat 8.07 s^-1
  - H+ + Dihydrofolate + NADPH => 5,6,7,8-Tetrahydrofolate + NADP+; Km(Dihydrofolate) 9.6e-07 M, concentration(NADPH) 0.0001 M, kcat 5.97 s^-1, concentration(Dihydrofolate) 0 to 5e-05 M
  - H+ + NADPH + Dihydrofolate => NADP+ + 5,6,7,8-Tetrahydrofolate; kcat 4.92 s^-1, concentration(NADPH) 0.0001 M, Km(Dihydrofolate) 1.27e-06 M, concentration(Dihydrofolate) 0 to 5e-05 M
  - NADPH + Dihydrofolate + H+ => 5,6,7,8-Tetrahydrofolate + NADP+; kcat 4.8 s^-1, Km(Dihydrofolate) 1.5e-06 M, concentration(NADPH) 0.0001 M, concentration(Dihydrofolate) 0 to 5e-05 M
  - NADPH + H+ + Dihydrofolate => NADP+ + 5,6,7,8-Tetrahydrofolate; concentration(Dihydrofolate) 0 to 5e-05 M, concentration(NADPH) 0.0001 M, Km(Dihydrofolate) 2.64e-06 M, kcat 6.75 s^-1
  - H+ + NADPH + Dihydrofolate => 5,6,7,8-Tetrahydrofolate + NADP+; Km(Dihydrofolate) 1.51e-06 M, kcat 6.03 s^-1, concentration(NADPH) 0.0001 M, concentration(Dihydrofolate) 0 to 5e-05 M
Escherichia coli: dihydrofolate reductase (EC 1.5.1.3), folA (P0ABQ4). Source: Construction of a synthetic gene for an R-plasmid-encoded dihydrofolate reductase and studies on the role of the N-terminus in the protein (PMID 1932013).
  - H+ + NADPH + Dihydrofolate => NADP+ + 5,6,7,8-Tetrahydrofolate; pH 7, 30 °C; Km(Dihydrofolate) 1.1e-06 ± 1.9e-08 M, concentration(Dihydrofolate) 4.3e-06 to 2.3e-05 M, Km(NADPH) 9.4e-07 ± 3.6e-07 M, concentration(NADPH) 4.2e-06 to 3.1e-05 M, kcat 29 ± 1 s^-1
Escherichia coli: dihydrofolate reductase (EC 1.5.1.3), folA (P0ABQ4). Source: Impact on catalysis of secondary structural manipulation of the alpha C-helix of Escherichia coli dihydrofolate reductase (PMID 1993166).
  - NADPH + H+ + Dihydrofolate => NADP+ + 5,6,7,8-Tetrahydrofolate; concentration(Enzyme) 9e-10 to 4.7e-08 M, kcat 26.3 ± 1.1 s^-1, concentration(Dihydrofolate) 1.2e-06 to 0.00012 M, concentration(NADPH) 6e-05 M, Km(Dihydrofolate) 6.8e-06 ± 1e-07 M
  - Dihydrofolate + NADPH + H+ => NADP+ + 5,6,7,8-Tetrahydrofolate; concentration(Enzyme) 9e-10 to 4.7e-08 M, concentration(Dihydrofolate) 1.2e-06 to 0.00012 M, concentration(NADPH) 6e-05 M, Km(Dihydrofolate) 0.0001 M
  - NADPH + H+ + Dihydrofolate => NADP+ + 5,6,7,8-Tetrahydrofolate; concentration(Enzyme) 3.6e-09 to 1.78e-07 M, Km(Dihydrofolate) 1.1e-06 ± 1e-07 M, concentration(NADPH) 0.000108 M, concentration(Dihydrofolate) 6e-07 to 0.000116 M, kcat 12.2 ± 1.5 s^-1
  - NADPH + Dihydrofolate + H+ => NADP+ + 5,6,7,8-Tetrahydrofolate; concentration(NADPH) 0.000108 M, Km(Dihydrofolate) 1.3e-05 M, concentration(Dihydrofolate) 6e-07 to 0.000116 M, concentration(Enzyme) 3.6e-09 to 1.78e-07 M
Escherichia coli: dihydrofolate reductase (EC 1.5.1.3), folM (P0AFS3). Source: FolM, a new chromosomally encoded dihydrofolate reductase in Escherichia coli (PMID 14617668).
  - Dihydrofolate + H+ + NADPH => 5,6,7,8-Tetrahydrofolate + NADP+; recombinant; pH 6; Km(NADPH) 1.9e-06 M, Km(Dihydrofolate) 9.5e-06 M, Vmax 1.383e-06 mol s^-1 g^-1, concentration(Dihydrofolate) 0.0001 M, concentration(NADPH) 0.0001 M
  - H+ + NADPH + Dihydrofolate => NADP+ + 5,6,7,8-Tetrahydrofolate; inhibited by Methotrexate; rate law Competitive inhibition; recombinant; pH 6; Ki(Methotrexate) 5.9e-06 M, concentration(Dihydrofolate) 0.0001 M, concentration(NADPH) 0.0001 M
Escherichia coli: dihydrofolate reductase (EC 1.5.1.3), folM (P0AFS3). Source: Structure-based design and synthesis of lipophilic 2,4-diamino-6-substituted quinazolines and their evaluation as inhibitors of dihydrofolate reductases and potential antitumor agents (PMID 9719595).
  - Dihydrofolate + NADPH + H+ => NADP+ + 5,6,7,8-Tetrahydrofolate; inhibited by 2,4-Diamino-6-[N-(benzyl)amino]quinazoline; concentration(NADPH) 8e-05 M, IC50(2,4-Diamino-6-[N-(benzyl)amino]quinazoline) 5.1e-07 M, concentration(Dihydrofolate) 5e-05 M
  - NADPH + H+ + Dihydrofolate => NADP+ + 5,6,7,8-Tetrahydrofolate; inhibited by 2,4-Diamino-6-[N-(2',5'-dimethoxybenzyl)amino]quinazoline; IC50(2,4-Diamino-6-[N-(2',5'-dimethoxybenzyl)amino]quinazoline) 4.2e-07 M, concentration(Dihydrofolate) 5e-05 M, concentration(NADPH) 8e-05 M
  - H+ + Dihydrofolate + NADPH => 5,6,7,8-Tetrahydrofolate + NADP+; inhibited by 2,4-Diamino-6-[N-(3',5'-dimethoxybenzyl)amino]quinazoline; IC50(2,4-Diamino-6-[N-(3',5'-dimethoxybenzyl)amino]quinazoline) 4.2e-07 M, concentration(NADPH) 8e-05 M, concentration(Dihydrofolate) 5e-05 M
  - Dihydrofolate + NADPH + H+ => NADP+ + 5,6,7,8-Tetrahydrofolate; inhibited by 2,4-Diamino-6-[N-(2',4'-dimethoxybenzyl)amino]quinazoline; concentration(Dihydrofolate) 5e-05 M, IC50(2,4-Diamino-6-[N-(2',4'-dimethoxybenzyl)amino]quinazoline) 3.9e-07 M, concentration(NADPH) 8e-05 M
  - Dihydrofolate + H+ + NADPH => 5,6,7,8-Tetrahydrofolate + NADP+; inhibited by 2,4-Diamino-6-[N-(3',4',5'-trimethoxybenzyl)amino]quinazoline; concentration(NADPH) 8e-05 M, concentration(Dihydrofolate) 5e-05 M, IC50(2,4-Diamino-6-[N-(3',4',5'-trimethoxybenzyl)amino]quinazoline) 2.3e-07 M
  - NADPH + Dihydrofolate + H+ => 5,6,7,8-Tetrahydrofolate + NADP+; inhibited by 2,4-Diamino-6-[N-(2',3',4'-trimethoxybenzyl)amino]quinazoline; concentration(Dihydrofolate) 5e-05 M, concentration(NADPH) 8e-05 M, IC50(2,4-Diamino-6-[N-(2',3',4'-trimethoxybenzyl)amino]quinazoline) 4.1e-07 M
  - Dihydrofolate + H+ + NADPH => NADP+ + 5,6,7,8-Tetrahydrofolate; inhibited by 2,4-Diamino-6-[N-(2',4',5'-trimethoxybenzyl)amino]quinazoline; IC50(2,4-Diamino-6-[N-(2',4',5'-trimethoxybenzyl)amino]quinazoline) 1.4e-07 M, concentration(Dihydrofolate) 5e-05 M, concentration(NADPH) 8e-05 M
  - Dihydrofolate + NADPH + H+ => 5,6,7,8-Tetrahydrofolate + NADP+; inhibited by 2,4-Diamino-6-[N-(2',4',6'-trimethoxybenzyl)amino]quinazoline; concentration(Dihydrofolate) 5e-05 M, concentration(NADPH) 8e-05 M, IC50(2,4-Diamino-6-[N-(2',4',6'-trimethoxybenzyl)amino]quinazoline) 1e-06 M
  - Dihydrofolate + H+ + NADPH => NADP+ + 5,6,7,8-Tetrahydrofolate; inhibited by 2,4-Diamino-6-[N-(1'-naphthylmethylene)amino]quinazoline; concentration(Dihydrofolate) 5e-05 M, IC50(2,4-Diamino-6-[N-(1'-naphthylmethylene)amino]quinazoline) 1.5e-07 M, concentration(NADPH) 8e-05 M
  - H+ + NADPH + Dihydrofolate => NADP+ + 5,6,7,8-Tetrahydrofolate; inhibited by 2,4-Diamino-6-[N-(2',5'-dimethoxybenzyl)-N-methylamino]quinazoline; concentration(Dihydrofolate) 5e-05 M, concentration(NADPH) 8e-05 M, IC50(2,4-Diamino-6-[N-(2',5'-dimethoxybenzyl)-N-methylamino]quinazoline) 7.8e-09 M
  - H+ + Dihydrofolate + NADPH => NADP+ + 5,6,7,8-Tetrahydrofolate; inhibited by 2,4-Diamino-6-[N-(3',4'-dimethoxybenzyl)-N-methylamino]quinazoline; concentration(NADPH) 8e-05 M, concentration(Dihydrofolate) 5e-05 M, IC50(2,4-Diamino-6-[N-(3',4'-dimethoxybenzyl)-N-methylamino]quinazoline) 2.8e-09 M
  - Dihydrofolate + H+ + NADPH => 5,6,7,8-Tetrahydrofolate + NADP+; inhibited by 2,4-Diamino-6-[N-(2',4'-dimethoxybenzyl)(methyl)amino]-quinazoline; concentration(Dihydrofolate) 5e-05 M, IC50(2,4-Diamino-6-[N-(2',4'-dimethoxybenzyl)(methyl)amino]-quinazoline) 1.3e-08 M, concentration(NADPH) 8e-05 M
  - H+ + NADPH + Dihydrofolate => NADP+ + 5,6,7,8-Tetrahydrofolate; inhibited by 2,4-Diamino-6-[N-(2',3',4'-trimethoxybenzyl)(methyl)amino]quinazoline; IC50(2,4-Diamino-6-[N-(2',3',4'-trimethoxybenzyl)(methyl)amino]quinazoline) 8.1e-09 M, concentration(Dihydrofolate) 5e-05 M, concentration(NADPH) 8e-05 M
  - Dihydrofolate + H+ + NADPH => NADP+ + 5,6,7,8-Tetrahydrofolate; inhibited by 2,4-Diamino-6-[N-(2',3'-naphthyl)(methyl)amino]quinazoline; concentration(NADPH) 8e-05 M, concentration(Dihydrofolate) 5e-05 M, IC50(2,4-Diamino-6-[N-(2',3'-naphthyl)(methyl)amino]quinazoline) 5.4e-09 M
  - NADPH + Dihydrofolate + H+ => 5,6,7,8-Tetrahydrofolate + NADP+; inhibited by Trimetrexate; concentration(Dihydrofolate) 5e-05 M, concentration(NADPH) 8e-05 M, IC50(Trimetrexate) 1.8e-08 M
  - Dihydrofolate + NADPH + H+ => 5,6,7,8-Tetrahydrofolate + NADP+; inhibited by Trimethoprim; concentration(Dihydrofolate) 5e-05 M, concentration(NADPH) 8e-05 M, IC50(Trimethoprim) 1e-08 M
Gallus gallus: dihydrofolate reductase (EC 1.5.1.3), DHFR (P00378). Source: Atypical transient state kinetics of recombinant human dihydrofolate reductase produced by hysteretic behavior. Comparison with dihydrofolate reductases from other sources (PMID 2492521).
  - NADPH + Dihydrofolate + H+ => NADP+ + 5,6,7,8-Tetrahydrofolate; tissue liver; pH 7.65, 20 °C; concentration(NADPH) 5e-05 M, kcat 2.6 s^-1, concentration(Dihydrofolate) 5e-05 M, concentration(unknown compound) 4e-06 M
Geobacillus stearothermophilus: dihydrofolate reductase (EC 1.5.1.3). Source: Structure and hydride transfer mechanism of a moderate thermophilic dihydrofolate reductase from Bacillus stearothermophilus and comparison to its mesophilic and hyperthermophilic homologues (PMID 16114879).
  - H+ + NADPH + Dihydrofolate => 5,6,7,8-Tetrahydrofolate + NADP+; rate law Ordered Bi Bi; recombinant; pH 9, 60 °C; Km(Dihydrofolate) 1.23e-05 M, concentration(Dihydrofolate) 0 to 0.0001 M, concentration(unknown compound) 3e-08 to 3.5e-08 M, concentration(NADPH) 0 to 4e-05 M, kcat 4.7 to 4.9 s^-1, kcat/Km(Dihydrofolate) 4e+05 M^-1 s^-1, kcat/Km(NADPH) 1.7e+06 M^-1 s^-1, Km(NADPH) 2.8e-06 M
  - Dihydrofolate + H+ + NADPH => NADP+ + 5,6,7,8-Tetrahydrofolate; rate law Ordered Bi Bi; recombinant; pH 9, 20 °C; kcat/Km(NADPH) 6e+05 M^-1 s^-1, Km(NADPH) 3.5e-06 M, Km(Dihydrofolate) 1.5e-06 M, concentration(unknown compound) 2.5e-08 to 6.5e-08 M, concentration(Dihydrofolate) 0 to 4e-05 M, kcat 2.2 to 2.3 s^-1, kcat/Km(Dihydrofolate) 1.5e+06 M^-1 s^-1, concentration(NADPH) 0 to 0.00012 M
  - Dihydrofolate + H+ + NADPH => NADP+ + 5,6,7,8-Tetrahydrofolate; rate law Ordered Bi Bi; recombinant; pH 7, 60 °C; kcat/Km(Dihydrofolate) 5.86e+07 ± 3.8e+06 M^-1 s^-1, kcat/Km(NADPH) 2.09e+07 ± 2.5e+06 M^-1 s^-1, Km(NADPH) 1.04e-05 M, kcat 217 ± 8 s^-1, Km(Dihydrofolate) 3.7e-06 M, concentration(unknown compound) 8e-10 to 8e-08 M, concentration(NADPH) 0 to 8e-05 M, concentration(Dihydrofolate) 0 to 6e-05 M